NME1: pathway-derived functional interactions
Reactome functional interaction network. Organism: Homo sapiens.

- NME1 acts on [activation] DNM2.
- NME1 inhibits (-) [inhibition] CDC42, RAC1.
- NME1 inhibits (-) and is acted on by [activation, inhibition] MCF2, VAV2.
- NME1 is acted on by [activation, same complex, shared input] ARF6.
- NME1 is acted on by [expression control] CTCF, EGR1, EP300, GABPA, MYC, NANOG, SIX5, TP53.
- NME1 is functionally linked, without direction, to [same complex, shared input] TIAM1.
- NME1 is functionally linked, without direction, to [same complex] NME2, NME3.